MNXR130984: 17beta-estradiol 17-dehydrogenase

Reaction: 2-Acetylpyridine (MNXM116629) + H(+) (MNXM1) + NADPH (MNXM738702) = 1-(Pyridin-2-yl)ethanol (MNXM165455) + NADP(+) (MNXM5)
Mass and charge balanced.
Compounds:
- 2-Acetylpyridine (MNXM116629; chebi:193619), C7H7NO, charge 0, SMILES CC(=O)C1=NC=CC=C1
- H(+) (MNXM1; mnx:PROTON), H, charge 1, SMILES [H+]
- NADPH (MNXM738702; chebi:57783), C21H26N7O17P3, charge -4, SMILES NC(=O)C1=CN([C@@H]2O[C@H](COP(=O)([O-])OP(=O)([O-])OC[C@H]3O[C@@H](N4C=NC5=C4N=CN=C5N)[C@H](OP(=O)([O-])[O-])[C@@H]3O)[C@@H](O)[C@H]2O)C=CC1
- 1-(Pyridin-2-yl)ethanol (MNXM165455; sabiorkM:27265), C7H9NO, charge 0, SMILES CC(O)C1=CC=CC=N1
- NADP(+) (MNXM5; chebi:58349), C21H25N7O17P3, charge -3, SMILES NC(=O)C1=CC=C[N+]([C@@H]2O[C@H](COP(=O)([O-])OP(=O)([O-])OC[C@H]3O[C@@H](N4C=NC5=C4N=CN=C5N)[C@H](OP(=O)([O-])[O-])[C@@H]3O)[C@@H](O)[C@H]2O)=C1
EC numbers: 1.1.1.62 (17beta-estradiol 17-dehydrogenase)

The same reaction in each source database:
- SABIO-RK 11992: H+ + NADPH + 2-Acetylpyridine = NADP+ + 1-(Pyridin-2-yl)ethanol
